# AB hydrolase superfamily, ABHD14
Organism: Homo sapiens
Source: UniProt family, family

Members (2):
- ABHD14A, ABHD14B